# plasma membrane peripheral
Organism: Homo sapiens
Source: CSPA, locational category of intercellular communication

Members (54):
ACHE, ALPL, ALPP, BCAN, BST1, BST2, CD109, CD14, CD160, CD48, CD55, CD58, CD59, CDH13, CEACAM6, CEACAM8, CNTFR, CNTN1, CNTN3, CPM, DPEP1, EFNA1, EFNA4, EFNA5, FCGR3B, FOLR1, GFRA1, GFRA2, GPC1, GPC4, GPC5, HYAL2, LSAMP, LY6K, LYPD3, MDGA1, MELTF, MSLN, NCAM1, NEGR1, NT5E, NTM, NTNG1, OPCML, PLAUR, PRNP, RECK, RTN4R, SEMA7A, THY1
ULBP2, ULBP3, VNN1, VNN2